alg3 (ZFIN:ZDB-GENE-050522-334)
Organism: Danio rerio
Type: Gene Ontology causal activity model

Annotated activities:
- alg3 has glucosyltransferase activity [sequence similarity: GO_REF:0000024]
- alg3 has mannosyltransferase activity [sequence similarity: GO_REF:0000024]
- alg3 acts causally upstream of or within protein N-linked glycosylation [sequence similarity: GO_REF:0000024]
- alg3 acts causally upstream of or within glycoprotein biosynthetic process [sequence similarity: GO_REF:0000024]
Other statements:
- alg3 (located in endoplasmic reticulum) [sequence similarity: GO_REF:0000024]